MNXR183207: reaction in the MetaNetX namespace

Reaction: UDP-N-acetyl-alpha-D-galactosamine + (Gal)2(GlcNAc)2(S)2 = UDP + (Gal)2(GlcNAc)3(S)2
Not balanced or not checked.
Compounds:
- UDP-N-acetyl-alpha-D-galactosamine (MNXM1100890; chebi:67138), C17H25N3O17P2, charge -2, SMILES CC(=O)N[C@H]1[C@@H](OP(=O)([O-])OP(=O)([O-])OC[C@H]2O[C@@H](N3C=CC(=O)NC3=O)[C@H](O)[C@@H]2O)O[C@H](CO)[C@H](O)[C@@H]1O
- (Gal)2(GlcNAc)2(S)2 (MNXM174018; seedM:cpd21646)
- UDP (MNXM1102128; chebi:58223), C9H11N2O12P2, charge -3, SMILES O=C1C=CN([C@@H]2O[C@H](COP(=O)([O-])OP(=O)([O-])[O-])[C@@H](O)[C@H]2O)C(=O)N1
- (Gal)2(GlcNAc)3(S)2 (MNXM174020; seedM:cpd21716)

The same reaction in each source database:
- ModelSEED rxn39834: UDP-N-acetyl-D-galactosamine + (Gal)2(GlcNAc)2(S)2 = UDP + (Gal)2(GlcNAc)3(S)2
